Organism: Pseudomonas aeruginosa PAO1
General function: metabolic process
Specific function: oxidoreductase activity

Protein: probable FAD-dependent monooxygenase (PA3328)